vpr-1
Organism: Caenorhabditis elegans

Receptors in cell-cell communication lists:
vab-1 (Ephrin receptor 1): listed by Armingol 2022; Eph receptor signaling; membrane-bound; MSP/VAP class to EphR; literature supported